Relations between molecules in a Homo sapiens pathway from PANTHER.
The pairs below are inferred automatically from reactions and complexes. Any citations are for those, not for the pair itself.

- bupropion is consumed under control of CYP2B6 [PMID 3107223, 3931955, 6406469, 9378846, 10997944, 11454731 and 25 more].
- bupropion is used to produce Erythrohydrobupropion, Hydroxybupropion [PMID 3107223, 3931955, 6406469, 9378846, 11454731, 15081921]; 3-chlorobenzoate [PMID 3107223, 6406469, 8830063, 9378846].
- CYP2B6 controls production of Hydroxybupropion [PMID 3107223, 3931955, 6406469, 9378846, 10997944, 11454731 and 9 more].
- glycine reacts with 3-chlorobenzoate.

Genes (1): CYP2B6
Small molecules (5): 3-chlorobenzoate; Erythrohydrobupropion; Hydroxybupropion; bupropion; glycine

Pathway: Bupropion_degradation